Cellular pathways through which N-acetylcysteine supports redox balance and sulfur-based signaling
The Central Nervous System Modulatory Activities of N-Acetylcysteine: A Synthesis of Two Decades of Evidence. Desislava Ivanova Cherneva, et al. Curr Issues Mol Biol. 2025 Sep;47(9). PMC12468530, F1

Cellular pathways through which N-acetylcysteine supports redox balance and sulfur-based signaling. NAC is absorbed by cells and converted to cysteine through deacetylation, which plays a role in two primary pathways: glutathione synthesis and sulfur species formation. Cysteine is converted to glutathione (GSH) through the sequential action of γ-glutamylcysteine ligase (γ-GCL) and glutathione synthetase (GS). GSH acts as a key antioxidant by neutralizing reactive oxygen species (ROS) directly and via enzymatic systems: glutathione peroxidase (GPX), glutathione S-transferase (GST), which mediate peroxide reduction, electrophile detoxification, and disulfide bond regulation, respectively. Cysteine is also a precursor for hydrogen sulfide (H2S) and other sulfane sulfur species, which provide additional protective roles through radical scavenging, thiol group preservation, and redox-sensitive protein modulation
